Equation: 2,6-dichlorohydroquinone + glutathione disulfide + chloride + H(+) = 2,3,6-trichlorohydroquinone + 2 glutathione
Participants:
- 2,6-dichlorohydroquinone [2,6-dichloro-4-hydroxyphenolate]: CHEBI:141024; formula C6H3Cl2O2, charge -1; SMILES [O-]c1c(Cl)cc(O)cc1Cl
- glutathione disulfide [glutathione disulfide(2−)]: CHEBI:58297; formula C20H30N6O12S2, charge -2; SMILES [NH3+][C@@H](CCC(=O)N[C@@H](CSSC[C@H](NC(=O)CC[C@H]([NH3+])C(=O)[O-])C(=O)NCC(=O)[O-])C(=O)NCC(=O)[O-])C(=O)[O-]
- chloride: CHEBI:17996; formula Cl, charge -1; SMILES [Cl-]
- H(+) [hydron]: CHEBI:15378; formula H, charge 1; SMILES [H+]
- 2,3,6-trichlorohydroquinone [2,3,6-trichloro-4-hydroxyphenolate]: CHEBI:141023; formula C6H2Cl3O2, charge -1; SMILES [O-]c1c(Cl)cc(O)c(Cl)c1Cl
- 2 x glutathione [glutathionate(1−)]: CHEBI:57925; formula C10H16N3O6S, charge -1; SMILES [NH3+][C@@H](CCC(=O)N[C@@H](CS)C(=O)NCC(=O)[O-])C(=O)[O-]
Reaction SMILES (left to right): [O-]C1=C(Cl)C=C(O)C=C1Cl.[NH3+][C@@H](CCC(=O)N[C@@H](CSSC[C@H](NC(=O)CC[C@H]([NH3+])C(=O)[O-])C(=O)NCC(=O)[O-])C(=O)NCC(=O)[O-])C(=O)[O-].[Cl-].[H+]>>[O-]C1=C(Cl)C=C(O)C(Cl)=C1Cl.[NH3+][C@@H](CCC(=O)N[C@@H](CS)C(=O)NCC(=O)[O-])C(=O)[O-].[NH3+][C@@H](CCC(=O)N[C@@H](CS)C(=O)NCC(=O)[O-])C(=O)[O-]
Status: approved, chemically balanced.

Enzymes curated in Swiss-Prot (1 proteins, 1 organisms):
- Sphingobium chlorophenolicum: pcpC (Q03520; physiological direction right-to-left; experimental; PMID:1459949, PMID:8931562)

Literature: PMID:8931562, PMID:1459949

Enzyme classification: EC 1.21.4.5, tetrachlorohydroquinone reductive dehalogenase
Gene Ontology function: GO:0052690 trichloro-p-hydroquinone reductive dehalogenase activity
Cross-references: MetaCyc TECH2REDHAL-RXN; KEGG R05403
Rhea entry RHEA:56832.
